Reaction: squalene (MNXM1363956) + [Reduced NADPH---hemoprotein reductase] (MNXM728239) + O2 (MNXM735438) = (S)-2,3-epoxysqualene (MNXM727928) + [Oxidized NADPH---hemoprotein reductase] (MNXM729103) + H2O (WATER)
Not balanced or not checked.
Compounds:
- squalene (MNXM1363956; chebi:15440), C30H50, charge 0, SMILES CC(C)=CCC/C(C)=C/CC/C(C)=C/CC/C=C(\C)CC/C=C(\C)CCC=C(C)C
- [Reduced NADPH---hemoprotein reductase] (MNXM728239; keggC:C03024)
- O2 (MNXM735438; chebi:15379), O2, charge 0, SMILES O=O
- (S)-2,3-epoxysqualene (MNXM727928; chebi:15441), C30H50O, charge 0, SMILES CC(C)=CCC/C(C)=C/CC/C(C)=C/CC/C=C(\C)CC/C=C(\C)CC[C@@H]1OC1(C)C
- [Oxidized NADPH---hemoprotein reductase] (MNXM729103; keggC:C03161)
- H2O (WATER; mnx:WATER), H2O, charge 0, SMILES [H]O[H]

The same reaction in each source database:
- KEGG: Squalene + Oxygen + [Reduced NADPH---hemoprotein reductase] <=> (S)-2,3-Epoxysqualene + [Oxidized NADPH---hemoprotein reductase] + H2O

Names: squalene,NADPH-hemoprotein:oxygen oxidoreductase (2,3-epoxidizing); squalene monooxygenase
EC numbers: 1.14.14.17 (squalene monooxygenase)
Source identifiers: KEGG R02874
MetaNetX MNXR146440
